Pathway figure: Signaling mechanisms involved in lifespan regulation and the cellular response to genotoxic stress
Paper: Signaling mechanisms involved in the response to genotoxic stress and regulating lifespan. Laura J. Niedernhofer, et al. Int J Biochem Cell Biol. ;40(2):176-180. PMC2192627, Figure 1
Text mining of the figure suggests these Homo sapiens genes: IGF1, IGF1R, IRS1, ATM, TSC1, MTOR, TSC2, SIRT1

Caption: Signaling mechanisms involved in lifespan regulation and the cellular response to genotoxic stress. (A) Signals promoting growth and survival (yellow portion of the cell). IGF-1 is secreted primarily by the liver in response to growth hormone and is the key mediator of its growth-promoting effects. IGF-1 binds its cell surface receptor IGF-1R, a tyrosine kinase that phosphorylates numerous substrates including SHC, which then recruits the adaptor protein GRB2 and activates the RAS-MAPK pathway, which stimulates cell proliferation and differentiation. A second key substrate is IRS-1, which leads to activation of the serine-threonine kinase AKT via PI3-kinase (PI3K). AKT promotes cell survival by directly phosphorylating and inhibiting pro-apoptotic factors including caspase-9, BAD and FOXO transcription factors. AKT also phosphorylates a subunit of IKK leading to activation of the transcription factor NF-κB, which drives expression of pro-survival genes. AKT inhibits p53-mediated apoptosis by phosphorylating and activating MDM2, an E3-ubiquitin ligase that polyubiquitinates p53, targeting it for proteosomal degradation. AKT also phosphorylates the TSC complex, allowing activation of mTOR. mTOR is a PI3K-like kinase that resides in multiprotein complexes. mTORC1 positively regulates growth by directly phosphorylating and inhibiting 4E-BP, causing it to release its binding partner eIF-4E, which then binds mRNA caps, the rate limiting step in protein translation. mTOR also negatively regulates autophagy and activates S6K, which promotes ribosomal maturation and growth. Decreased expression of the growth promoting factors IGF-1, IGF-1R, PI3K, AKT, TOR, e1F4E or S6K leads to lifespan extension in at least one model organism (yeast, worms, flies or mice).(B) Pro-apoptotic signaling in response to genotoxic stress (blue portion of cell). DNA double strand breaks are sensed by the MRE11-RAD50-NBS1 (MRN) complex, which in turn activates the signal transducer ATM. ATM is a PI3K-like kinase with numerous protein targets. ATM phosphorylation of the transcription factor p53 leads to its stabilization and activation, promoting cell cycle arrest and apoptosis. ATM also phosphorylates IKKγ, the regulatory subunit of IKK, causing its translocation to the cytoplasm, activating IKK, which phosphorylates IκB. Phosphorylation of IκB leads to its polyubiquitination and proteosomal degradation, releasing NF-κB transcription factor, which moves to the nucleus and in response to genotoxic stress increases expression of pro-apoptotic genes. A third substrate of ATM is the transcription factor E2F1, which among other things induces expression of the histone deacetylase SIRT1. SIRT1 deacetylates numerous non-histone substrates including KU70 and FOXO transcription factors, leading to their activation and inhibition of apoptosis. SIRT1 also deacetylates p53 and NF-κB, causing their inactivation and dampening of pro-apoptotic signals. Hyperactivity of the pro-apoptotic factor p53 accelerates aging and NF-κB is associated with old age. Deletion of SIRT1 extends lifespan in metazoans and appears to delay aging in mammals, consistent with it being primarily growth promoting.
